Tetrahydrofuran: biotransformation pathway (enviPath, EAWAG-BBD)

Tetrahydrofuran (THF) is one of the most polar ethers and is a widely used solvent for polar reagents. Since THF is very soluble in water and has a relatively low boiling point, signficant amounts are often released into the environment, causing contamination problems. Tetrahydrofuran is not considered to be readily degradable, and concerns of environmental contamination have been raised. [http://www.ncbi.nlm.nih.gov/pubmed/1367773| Bernhardt and Diekmann (1991)] performed studied the pathway for tetrahydrofuran degradation by Rhodococcus ruber DSM 44190. The pathway shown below is hypothetical. Not all intermediates (e.g. 2-hydroxytetrahydrofuran) were detected. In fact, the isomerization of 2-hydroxytetrahydrofuran might occur spontaneously and not require an enzyme. However, degradation experiments using the same organism were performed with a similar compound, 2,5-dimethyltetrahydrofuran (Bock, C., Kroppenstedt, R.M., and Diekmann, H., 1996, Appl Microbiol Biotechnol. 45:408-410), and those data support the proposed tetrahydrofuran pathway. [http://www.ncbi.nlm.nih.gov/pubmed/12632259|Thiemer et al. (2003)] characterized the pathway in Pseudonocardia sp. strain K1. This strain only uses the left pathway branch.